Investigation of Molecular Mechanism of Banxia Xiexin Decoction in Colon Cancer via Network Pharmacology and In Vivo Studies
Investigation of Molecular Mechanism of Banxia Xiexin Decoction in Colon Cancer via Network Pharmacology and In Vivo Studies. Lili Ma, et al. Evid Based Complement Alternat Med. 2022;2022:4961407. PMC9270134, F6

The drug-disease-target-pathway network. The red prism represents the compound and the disease, the cyan polygon represents the target of the compound on the disease, and the green circle represents the co-correlation pathway.

Text mining of the figure suggests these Homo sapiens genes: PTEN, PTGS2, RELA, HMOX1, RPS27A, PRKCA, RXRA, IL10, IL1B, PLAU, HLA-G, HLA-B, SRC, PIK3CA, INS, TGFB1, TNF, HIF1A, TLR4, RS1, NOS3, JUN, NOS2, NFKBIA, GSK3B, TP53, FOS, CCL2, NFE2L2, CCND1, ESR1, ADIPOQ, VEGFA, MTOR, EGFR, CCR3, AGT, EDNRB, MMP9, AKT1, MMP2, EDN1, CDK1, CCR5, AR, MMP1, CYP2E1, MAPK8, B2M, CXCL8, CYP2D6, CXCR4, MAPK3, MAPK14, CYCS, BAX, BCL2, COL1A1, MAPK1, CALR, CASP9, CASP8, CASP3
